1,4-dihydroxy-2-naphthoate biosynthesis in Clavibacter michiganensis subsp. michiganensis (strain NCPPB 382)

Class: Quinol/quinone metabolism

Sub-pathway: 1,4-dihydroxy-2-naphthoate from chorismate
Step 2 of 7: 2-succinyl-5-enolpyruvyl-6-hydroxy-3-cyclohexene-1-carboxylate synthase, gene menD (CMM_2812), UniProt A5CUV9, EC 2.2.1.9
  isochorismate + 2-oxoglutarate + H(+) = 5-enolpyruvoyl-6-hydroxy-2-succinyl-cyclohex-3-ene-1-carboxylate + CO2 [RHEA:25593]
  Cofactors: Mg(2+), Mn(2+), thiamine diphosphate
  Evidence for the pathway: by sequence model
